salvage pathways of guanine, xanthine and their nucleosides
Organism: Saccharomyces cerevisiae S288C
Type: Gene Ontology causal activity model

Activities in causal order:
1. guanine deaminase activity, enabled by GUD1 [automatically integrated combinatorial: GO_REF:0000123]
   water + hydron + guanine => 9H-xanthine + ammonium [GO_REF:0000123]
   occurs in: cytosol [GO_REF:0000123]
   part of: purine-containing compound salvage [GO_REF:0000123]
   provides input for step 2 (XPT1 xanthine phosphoribosyltransferase activity) [automatically integrated combinatorial: GO_REF:0000123]

2. xanthine phosphoribosyltransferase activity, enabled by XPT1 [automatically integrated combinatorial: GO_REF:0000123]
   9H-xanthine + 5-O-phosphonato-alpha-D-ribofuranosyl diphosphate(5-) => diphosphoric acid + 5'-xanthylate(2-) [GO_REF:0000123]
   occurs in: cytosol [GO_REF:0000123]
   part of: purine-containing compound salvage [GO_REF:0000123]

3. hypoxanthine phosphoribosyltransferase activity, enabled by HPT1 [automatically integrated combinatorial: GO_REF:0000123]
   guanine + 5-O-phosphonato-alpha-D-ribofuranosyl diphosphate(5-) => diphosphoric acid + guanosine 5'-monophosphate(2-) [GO_REF:0000123]
   occurs in: cytosol [GO_REF:0000123]
   part of: purine-containing compound salvage [GO_REF:0000123]

Gene products: GUD1, HPT1, XPT1